Participants:
- 6beta-hydroxycortisol [6β-hydroxycortisol] (inside): CHEBI:139271; formula C21H30O6, charge 0; SMILES C[C@]12CCC(=O)C=C1[C@H](O)C[C@@H]1[C@@H]2[C@@H](O)C[C@@]2(C)[C@H]1CC[C@]2(O)C(=O)CO
- ATP [ATP(4−)]: CHEBI:30616; formula C10H12N5O13P3, charge -4; SMILES Nc1ncnc2c1ncn2[C@@H]1O[C@H](COP(=O)([O-])OP(=O)([O-])OP(=O)([O-])[O-])[C@@H](O)[C@H]1O
- H2O [water]: CHEBI:15377; formula H2O, charge 0; SMILES O
- 6beta-hydroxycortisol [6β-hydroxycortisol] (outside): CHEBI:139271; formula C21H30O6, charge 0; SMILES C[C@]12CCC(=O)C=C1[C@H](O)C[C@@H]1[C@@H]2[C@@H](O)C[C@@]2(C)[C@H]1CC[C@]2(O)C(=O)CO
- ADP [ADP(3−)]: CHEBI:456216; formula C10H12N5O10P2, charge -3; SMILES Nc1ncnc2c1ncn2[C@@H]1O[C@H](COP(=O)([O-])OP(=O)([O-])[O-])[C@@H](O)[C@H]1O
- phosphate [hydrogenphosphate]: CHEBI:43474; formula HO4P, charge -2; SMILES O=P([O-])([O-])O
- H(+) [hydron]: CHEBI:15378; formula H, charge 1; SMILES [H+]
Status: approved, transport across a membrane, chemically balanced.

Literature: PMID:14661924

These participants make up RHEA:86991: 6beta-hydroxycortisol(in) + ATP + H2O = 6beta-hydroxycortisol(out) + ADP + phosphate + H(+)
